Type: synthetic organic, approved drug

Targets:
1. CXCR4 [CXCR4] (antagonist, selective; pIC50 7.9; human; PMID 20297846)
2. CXCR4 [CXCR4] (antagonist; pKi 8.0; human; PMID 18768385)

Ligand: mavorixafor